# NOT3 regulon

Organism: Candida albicans SC5314
Source: YEASTRACT+
Targets: 71 genes: 0 with DNA binding evidence, 71 with expression evidence, 0 with both
Sign: positive means that the factor raises the gene's expression

Microarray analysis - WT vs TF Deletion (indirect evidence; PMID 22359502). Strain DAY185. Condition: Grown from overnight YPD cultures and inoculated into 50 ml Spider medium at OD 0.2 for 8 hours at 37°C with 220-rpm agitation. Transcription factor gene deletion. Genes negatively regulated (18):
AGP2, AOX2, C1_05160C_A, C1_11850W_A, CWP419, C2_00940W_A, CAT1, CR_01440C_A, DDR48, ENA2, GAL1, GPI2, IFE2, PCK1, PGA52, STF2, STP4, TPK1

Microarray analysis - wt vs TF mutant (indirect evidence; PMID 22359502). Strain SC5314. Condition: Spider medium. Genes negatively regulated (4):
C1_12910W_A, PGA19, PGA48, TEC1

Microarray analysis - wt vs TF mutant (indirect evidence; PMID 22359502). Strain SC5314. Condition: Spider medium. Genes positively regulated (10):
ZRT3, CR_08260C_A, ECE1, MDR1, PGA12, PGA42, PGA54, RME1, SAP5, SAP6

Microarray analysis - WT vs TF Deletion (indirect evidence; PMID 22359502). Strain DAY185. Condition: Grown from overnight YPD cultures and inoculated into 50 ml Spider medium at OD 0.2 for 8 hours at 37°C with 220-rpm agitation. Transcription factor gene deletion. Genes positively regulated (39):
ALS3, ARO8, ARO9, C4_03130W_A, CDR1, CIT1, CPH1, CRH11, CSH1, DCW1, ECM33, EFG1, ERG1, ERG3, ERG6, EXG2, FGR6-4, GIN4, HWP1, IFF6, KIP4, MAE1, MET10, PGA11, PGA13,
PGA16, PGA18, PGA38, PGA6, PHR1, RBR2, RBT5, RCT1, SMF3, SUN41, TRR1, UGP1, UTR2, ZRT2

Systematic name: C2_01130W_A
Product: CCR4-NOT core subunit
